Reaction: 1,2-diacyl-sn-glycerol:sterol O-acyltransferase
KEGG reaction R02693

[Equation]
1,2-Diacyl-sn-glycerol + Sterol <=> 1-Acylglycerol + Steryl ester

[Compounds]
  Sterol (C00370, C17H28O)
  1,2-Diacyl-sn-glycerol (C00641, C5H6O5R2)
  1-Acylglycerol (C01885, C4H7O4R)
  Steryl ester (C01958, C18H27O2R)

[Substrate-product pairs]
  1,2-Diacyl-sn-glycerol / 1-Acylglycerol (RC00037)
  Sterol / Steryl ester (RC00055)

[Enzymes]
  diacylglycerol---sterol O-acyltransferase (EC 2.3.1.73)

[Comment]
  general reaction (see R02692)

[Cross-references]
  RHEA: 13304
